tRNA 4-demethylwyosine synthase (AdoMet-dependent)
EC 4.1.3.44
Class: Lyases > Carbon-carbon lyases > Oxo-acid-lyases
Systematic name: tRNAPhe N1-methylguanine,pyruvate acetaldehyde-lyase (tRNAPhe 4-demethylwyosine-forming, decarboxylating, dehydrating)
Also called: TYW1

Reaction:
* N1-methylguanine37 in tRNAPhe + pyruvate + S-adenosyl-L-methionine = 4-demethylwyosine37 in tRNAPhe + L-methionine + 5'-deoxyadenosine + CO2 + H2O

Reactions in KEGG:
* N1-Methylguanine in tRNA(Phe) + Pyruvate + S-Adenosyl-L-methionine <=> 4-Demethylwyosine in tRNA(Phe) + L-Methionine + 5'-Deoxyadenosine + CO2 + H2O (R10552)

Substrates:
* N1-methylguanine37 in tRNAPhe; pyruvate; S-adenosyl-L-methionine

Products:
* 4-demethylwyosine37 in tRNAPhe; L-methionine; 5'-deoxyadenosine; CO2; H2O

Comment:
* This enzyme, which is a member of the superfamily of S-adenosyl-L-methionine-dependent radical (radical AdoMet) enzymes, binds two [4Fe-4S] clusters [3,4]. Carbons C2 and C3 from pyruvate are incorporated into 4-demethylwyosine [3]. The enzyme is found in eukaryotes where it is part of the pathway for wybutosine synthesis, and in archaea, where it is involved in the biosynthesis of archaeal wye bases, such as wyosine, isowyosine, and methylwyosine.

Orthologs:
* tRNA wybutosine-synthesizing protein 1 (TYW1, K15449): human TYW1B, TYW1; budding yeast TYW1; Arabidopsis AT1G75200

History:
* EC 4.1.3.44 created 2013

References:
* Goto-Ito S et al. Structure of an archaeal TYW1, the enzyme catalyzing the second step of wye-base biosynthesis. Acta Crystallogr D Biol Crystallogr 63:1059-68 (2007) PMID:17881823
* Suzuki Y et al. Crystal structure of the radical SAM enzyme catalyzing tricyclic modified base formation in tRNA. J Mol Biol 372:1204-14 (2007) PMID:17727881
* Young AP and Bandarian V. Pyruvate is the source of the two carbons that are required for formation of the  imidazoline ring of 4-demethylwyosine. Biochemistry 50:10573-5 (2011) PMID:22026549
* Perche-Letuvee P et al. 4-Demethylwyosine synthase from Pyrococcus abyssi is a radical-S-adenosyl-L-methionine enzyme with an additional [4Fe-4S](+2) cluster that interacts with the pyruvate co-substrate. J Biol Chem 287:41174-85 (2012) PMID:23043105
